Subunit: TFAM
Organism: Homo sapiens

Complexes listed under this subunit:
1. TFAM x2 [PDB; PDB:3tq6, PDB:7lbx, PDB:4nnu, PDB:4nod, PDB:6hc3, PDB:6hb4, PDB:7lbw]
2. Mitochondrial transcription initiation complex: POLRMT x2, TFAM x2, TFB2M x2 [ComplexPortal, PDB; PMID 14755292, 29149603; PDB:9mn5, PDB:6erq, PDB:6erp, PDB:6ERQ, PDB:9mn4, PDB:6ERP]